Candidate Homo sapiens genes, from OCR of the figure and alias matching: IGF1, SIRT1, ULK1, MTOR, MFN2, MUL1, FIS1

Caption: Role of FoxO signaling in activating ubiquitin-proteolysis and autophagy-lysosomal pathway when skeletal muscle is immobilized. Various factors that activate or inhibit FoxO signaling are also illustrated. Arrow-headed lines represent activation; dot-ended lines represent inhibition. AKT = protein kinase B; AMPK = adenosine monophosphate-activated protein kinase; ATGs = autophagy-related genes; DRP1 = dynamin-related protein 1; Fis1 = mitochondrial fission 1 protein; FoxO = forkhead box transcription factor; IGF-1 = insulin-like growth factor 1; Mfn2 = mitofusin 2; Mul-1 = mitochondrial E3 Ubiquitin protein ligase 1; MuRF-1 = muscle RING-finger protein-1; mTOR = mammalian target of rapamycin; PI3K = phosphoinositide 3-kinase; PGC-1ɑ = peroxisome proliferator-activated receptor γ coactivator 1-α; PINK = phosphatase and tensin homolog-induced kinase; SIRT1 = sirtuin 1; ULK1 = unc-51-like autophagy activating kinase.
Paper: The role of mitochondria in redox signaling of muscle homeostasis. Li Li Ji, et al. J Sport Health Sci. 2020 Sep;9(5):386-393. PMC7498629, F2
Pathway figure: Role of FoxO signaling in activating ubiquitin-proteolysis and autophagy-lysosomal pathway when skeletal muscle is immobilized
